Level of organisation: Organ
Organ: blood plasma
Upstream events: Impaired ovulation
Downstream events: Estradiol availability, increased; Persistent vaginal cornification

Name: Increased plasma estradiol to progesterone ratio (estrogen dominance/unopposed estrogen)
Key event 2303, AOP-Wiki

Part of:
- Decreased, GnRH pulsatility/release leading to estradiol availability, increased via impaired ovulation (AOP 566, as key event)

How it works:
The ovarian steroids, estrogens (principally estradiol 17β (E2)) and progestogens (principally progesterone (P4)), regulate female reproduction and have tissue-selective effects in most organs and cell types in the body, including the ovary. In brief, ovarian steroids are synthesized in the granulosa and thecal cell layers of the ovarian follicle and by the corpus luteum after ovulation (McKenna, 2015). Changes in enzyme expression and activity mediated by LH surge shift the balance of steroid hormone synthesis from primarily estrogens before the LH surge to primarily progesterone after the LH surge (Duffy et al., 2019) Fig. 15 in KER3. Synthesised hormones are secreted into ovarian vein and reach the systemic circulation (Levine, 2015).
In cycling females, E2 and P4 levels are under the control of the hypothalamus-pituitary-ovary axis and their plasmatic levels varies according to different stages of the estrous cycle in rodents or the different phases of the menstrual phase in women.
In cycling female rodents, an increase in E2 begins on the second day of diestrous, which peaks midday on the day of proestrous and then fall during the afternoon of proestrous. The LH surge, which closely follows the estrogen peak, occurs during the afternoon of proestrous and triggers ovulation approximately 10-12 hours later. After ovulation, luteinisation of the follicular granulosa and thecal cells occurs resulting in the formation of the corpus luteum. The rat corpus luteum secretes progesterone autonomously for approximately 48 hours before becoming non-functional and degenerating over the course of several subsequent estrous cycles. Following lysis of the corpus luteum, a new wave of follicular development begins, and the cycle is repeated (OECD 2009). Consequently, in normally cycling rodents the estradiol to progesterone ratio (E2/P4) varies according to cycle stages being lower during diestrous (Lu, 1979, Nelson, 1981) (see also Fig. 14).
Similarly, in women plasma levels of E2 and P4 vary during the menstrual cycle, E2 level increase during the second half of the follicular phase reaches its highest level immediately before ovulation. Plasma levels of progesterone are low during the follicular phase and begin to increase just before the onset of the LH surge and then increase progressively to peak levels 6 to 8 days after ovulation. Consequently, the E2/P4 ratio is lower during the luteal phase (see also Fig. 15).
In case of delayed ovulation, the ovarian Graafian follicles persist and continue to produce estrogen while corpora lutea that produce progesterone do not develop resulting in a deficit of progesterone. The E2/P4 ratio is therefore elevated for prolonged periods before ovulation resulting in hormonal imbalance (i.e., relative estrogen dominance/ non-opposed estrogen) (Finch, 2014, Westwood 2008).
Figure 14. Schematic pattern of typical endocrine changes during the rat estrous cycle (Anderson, 2013)
Figure 15. Estrogen level during estrous cycle and menstrual cycle (Hong and Choi, 2018). (A) The estrous cycle is divided into four stages in mice: proestrous, estrous, metestrous, and diestrous. (B) The menstrual cycle is divided into two phases in humans: follicular phase and luteal phase
In aging rodents showing persistent estrous characterized by persistent vaginal cornification (PVC), the hormonal profile is defined by sustained E2 and low P4 (Finch, 2014). The levels of E2 are comparable to the basal values of younger cycling females while P levels are lower. This results in a 2-fold or more increased E2/P4 ratio in aging PVC females compared to the average value of younger cycling females (Lu, 1979; Nelson, 1981).
In women, perimenopause is characterized by major hormonal changes. Estradiol levels become erratic and often high, while progesterone levels decrease (in normally ovulatory, short luteal phase or anovulatory cycles) resulting in increased estradiol to progesterone ratio (Prior, 2011). Given the length of time women spend in the transition to menopause, women are exposed to unopposed estrogen (O’Connor, 2009).

How it is measured or detected:
Standard methods for serum estrogen and progesterone analysis include Standard methods for serum estrogen and progesterone analysis include
- radioimmunoassay (RIA),
- enzyme-linked immunosorbent assay (ELISA), and
- multiplex immunoassay.
- Liquid chromatography/mass spectrometry (LC/MS)-based methods are also becoming more widely used (as cost and sample size requirements decrease), particularly for measurement of estrogens and estrogen metabolites. For P4 and E2, rodent-specific immunoassays are commercially available (Andersson, 2013).
As estradiol and progesterone levels fluctuate across the ovarian cycle, the stage of estrous cycle at the time of blood collection should be determined to allow appropriate interpretation of the variations.
Circadian rhythm should also be taken into consideration i.e., blood sampling should be accomplished in a 3-h time window in the morning and the method of blood sampling should guarantee the lowest possible stress level (ECHA and EFSA, 2018).
In OECD TG dedicated to repeated dose toxicity and reproduction, sex hormones data are not routine endpoints. In OECD TG 408, measurement of sexual hormones is optional and should be considered on a case-by-case basis.
However, it is not recommended to include female reproductive hormonal measurements in first-tier toxicity studies of standard design. Indeed, due to the limited standard number of animals per group the average number of each animal in each stage of the cycle is generally too few to permit conclusions (Stanislaus, 2012). Specifically designed and statistically powered investigative studies (with appropriate animal numbers, sacrifice at optimum stage of the cycle) are best suited to measure serum hormones in female rodents (Andersson, 2013).

Taxonomic applicability:
The majority of the information on this KE comes from in vivo studies with rodents. In view of the evolutionary conservation of the steroid hormones and the importance of the balance between of estradiol and progesterone in the reproductive cycles (estrous cycle, menstrual cycle), this key event is applicable to most to other mammalian species.
Regulatory Significance of the KE
Estrogen and progesterone are steroid hormones that play a pivotal role in the regulation of female reproductive function. Any prolonged imbalance, and especially sustained estrogen dominance may lead to different adverse outcomes on the reproductive system. Changes in hormone levels are not considered as an adverse outcome per se even when they are measured in OECD CF level 4 and 5 assays as defined in The OECD Conceptual Framework for Testing and Assessment of Endocrine (OECD, 2018b). Changes in hormone levels are considered in vivo mechanistic parameters that substantiate evidence for endocrine activity (ECHA and EFSA, 2018).

References:
Andersson H, Rehm S, Stanislaus D and Wood CE, 2013. Scientific and Regulatory Policy Committee (SRPC) Paper:Assessment of Circulating Hormones in Nonclinical Toxicity Studies III. Female Reproductive Hormones. Toxicologic Pathology, 41:921-934. doi: 10.1177/0192623312466959
Duffy DM, Ko C, Jo M, Brannstrom M and Curry TE, 2019. Ovulation: Parallels With Inflammatory Processes. Endocr Rev, 40:369-416. doi: 10.1210/er.2018-00075
ECHA and EFSA, 2018. Guidance for the identification of endocrine disruptors in the context of Regulations (EU) No 528/2012 and (EC) No 1107/2009. EFSA Journal, 16:e05311. doi: https://doi.org/10.2903/j.efsa.2018.5311
Finch CE, 2014. The menopause and aging, a comparative perspective. J Steroid Biochem Mol Biol, 142:132-141. doi: 10.1016/j.jsbmb.2013.03.010
Levine J, 2015. Neuroendocrine Control of the Ovarian Cycle of the Rat. pp. 1199-1257.
Lu KH, Hopper BR, Vargo TM and Yen SS, 1979. Chronological changes in sex steroid, gonadotropin and prolactin secretions in aging female rats displaying different reproductive states. Biol Reprod, 21:193-203. doi: 10.1095/biolreprod21.1.193
McKenna NJ, 2015. Chapter 9 – Gonadal Steroid Action. Proceedings of the
Nelson JF, Felicio LS, Osterburg HH and Finch CE, 1981. Altered profiles of estradiol and progesterone associated with prolonged estrous cycles and persistent vaginal cornification in aging C57BL/6J mice. Biol Reprod, 24:784-794. doi: 10.1095/biolreprod24.4.784
O'Connor KA, Ferrell RJ, Brindle E, Shofer J, Holman DJ, Miller RC, Schechter DE, Singer B and Weinstein M, 2009. Total and Unopposed Estrogen Exposure across Stages of the Transition to Menopause. Cancer Epidemiology, Biomarkers & Prevention, 18:828-836. doi: 10.1158/1055-9965.EPI-08-0996
OECD, 2009. Environment Directorate, Series on testing and assessment number 106. Guidance document for histologic evaluation of endocrine and reproductive tests in rodents. Part 3. Section 2. ENDOCRINE CONTROL OF THE OESTROUS CYCLE. In: OECD series on testing and assessment. . Paris, OECD Publishing.
OECD, 2018. Test No. 408: Repeated Dose 90-Day Oral Toxicity Study in Rodents.
Prior JC and Hitchcock CL, 2011. The endocrinology of perimenopause: need for a paradigm shift. Front Biosci (Schol Ed), 3:474-486. doi: 10.2741/s166
Stanislaus D, Andersson H, Chapin R, Creasy D, Ferguson D, Gilbert M, Rosol TJ, Boyce RW and Wood CE, 2012. Society of toxicologic pathology position paper: review series: assessment of circulating hormones in nonclinical toxicity studies: general concepts and considerations. Toxicol Pathol, 40:943-950. doi: 10.1177/0192623312444622
Westwood FR, 2008. The female rat reproductive cycle: a practical histological guide to staging. Toxicol Pathol, 36:375-384. doi: 10.1177/0192623308315665